Set of miRNAs Involved in Sulfur Uptake and the Assimilation Pathway of Indian Mustard (B. juncea) in Response to Sulfur Treatments
Set of miRNAs Involved in Sulfur Uptake and the Assimilation Pathway of Indian Mustard (B. juncea) in Response to Sulfur Treatments. Sadia Iqrar, et al. ACS Omega. 2022 Apr 19;7(15):13228-13242. PMC9026012, F1

MiRNAs, targeting genes, and transporter of S uptake and the assimilation pathway under high, sufficient, and insufficient sulfur conditions in different stages and tissues of three cultivars of B. juncea (ATPS: ATP sulfurylase, APR: adenosine 5′-phosphosulfate reductase, CbL: cystathionine β-lyase, CgS: cystathionine γ-synthase, SIR: sulfite reductase, SULTR: sulfur transporters, Cys: cysteine, SAT: serine acetyltransferase, and OASTL: O-acetyl-serine lyase).

Candidate Homo sapiens genes, from OCR of the figure and alias matching: CBL, KLK3, SH2B2, LRP1, PMAIP1, SAT1, SMOC1
